SBML model, repository biomodels-net/path2models: Neuroactive ligand-receptor interaction (part 2 of 2)

Organism: Homo sapiens
Annotated as: KEGG hsa04080

Model of “Neuroactive ligand-receptor interaction” in “Homo sapiens (human)”
Original Entry
KGML comment: “Creation date: Oct 8, 2010 14:38:10 +0900 (JST)”
KGML version was: 0.71

- MTNR1B: symbol qual_MTNR1B; KEGG hsa:4543; KEGG hsa:4544; KEGG hsa:9248; GeneID 4543; GeneID 4544; GeneID 9248; OMIM:600665; OMIM:600804. Original Kegg Entry Description for “MTNR1A, MEL-1A-R, MT1”: melatonin receptor 1A Description for “MTNR1B, FGQTL2, MEL-1B-R, MT2”: melatonin receptor 1B Description for “GPR50, H9, MGC125342, Mel1c”: G protein-coupled receptor 50
- TRHR: symbol qual_TRHR; KEGG hsa:7201; GeneID 7201; OMIM:188545; Ensembl ENSG00000174417; UniProt P34981 TRHR; hgnc HGNC:12299. Original Kegg Entry Description for “TRHR, MGC141920, TRH-R”: thyrotropin-releasing hormone receptor
- Amylin: symbol qual_Amylin; KEGG C06865; KEGG C16127; KEGG C16130; KEGG C16125; KEGG C16126. Original Kegg Entry Cibacalcin All given names: Calcitonin Cibacalcin Formula: C145H240N44O48S2 Adrenomedullin Islet amyloid polypeptide All given names: Amylin Islet amyloid polypeptide alpha-CGRP All given names: Calcitonin gene-related peptide 1 Calcitonin-related polypeptide alpha alpha-CGRP beta-CGRP All given names: Calcitonin gene-related peptide 2 Calcitonin-related polypeptide beta beta-CGRP
- LTB4: symbol qual_LTB4; KEGG C02165; CHEBI:15647. Original Kegg Entry LTB4 All given names: Leukotriene B4 (6Z,8E,10E,14Z)-(5S,12R)-5,12-Dihydroxyeicosa-6,8,10,14-tetraenoate (6Z,8E,10E,14Z)-(5S,12R)-5,12-Dihydroxyicosa-6,8,10,14-tetraenoate LTB4 Formula: C20H32O4
- Sphingosine 1-phosphate: symbol qual_Sphingosine_1phosphate; KEGG C06124; KEGG C01120; CHEBI:37550; CHEBI:16893. Original Kegg Entry Sphing-4-enine 1-phosphate All given names: Sphingosine 1-phosphate Sphing-4-enine 1-phosphate Formula: C18H38NO5P Dihydrosphingosine 1-phosphate All given names: Sphinganine 1-phosphate Dihydrosphingosine 1-phosphate Formula: C18H40NO5P
- Melatonin: symbol qual_Melatonin; KEGG C01598; CHEBI:16796. Original Kegg Entry N-Acetyl-5-methoxytryptamine All given names: Melatonin N-Acetyl-5-methoxytryptamine Formula: C13H16N2O2
- AEA: symbol qual_AEA_1; KEGG C11695; KEGG C13856; CHEBI:2700; CHEBI:52392. Original Kegg Entry AEA All given names: Anandamide Arachidonylethanolamide N-(5Z,8Z,11Z,14Z-icosatetraenoyl)-ethanolamide AEA Formula: C22H37NO2 2-AG All given names: 2-Arachidonoylglycerol 2-Arachidonoyl-sn-glycerol 2-AG Formula: C23H38O4
- Adenosine: symbol qual_Adenosine; KEGG C00212; CHEBI:16335. Original Kegg Entry Adenosine Formula: C10H13N5O4
- TXA2: symbol qual_TXA2; KEGG C02198; CHEBI:15627. Original Kegg Entry TXA2 All given names: Thromboxane A2 (5Z,13E)-(15S)-9alpha,11alpha-Epoxy-15-hydroxythromboxa-5,13-dienoate (5Z,9alpha,11alpha,13E,15S)-9,11-Epoxy-15-hydroxythromboxa-5,13-dien-1-oic acid TXA2 Formula: C20H32O5
- PGI2: symbol qual_PGI2; KEGG C01312; CHEBI:15552. Original Kegg Entry Epoprostenol All given names: Prostaglandin I2 (5Z,13E)-(15S)-6,9alpha-Epoxy-11alpha,15-dihydroxyprosta-5,13-dienoate Prostacyclin PGI2 Epoprostenol Formula: C20H32O5
- PGF2a: symbol qual_PGF2a; KEGG C00639; CHEBI:15553. Original Kegg Entry (5Z,9alpha,11alpha,13E,15S)-9,11,15-Trihydroxyprosta-5,13-dienoate All given names: Prostaglandin F2alpha (5Z,13E)-(15S)-9alpha,11alpha,15-Trihydroxyprosta-5,13-dienoate (+)-Prostaglandin F2a 7-[3,5-Dihydroxy-2-(3-hydroxy-1-octenyl)cyclopentyl]-5-heptenoic acid 9a,11a-PGF2 Amoglandin Cyclosin Dinoprost Enzaprost Enzaprost F Panacelan PGF2a 9,11,15-Trihydroxy-(5Z,9a,11a,13E,15S)-prosta-5,13-dien-1-oic acid Prostaglandin F2a Prostin F 2 alpha Protamodin U 14583 (5Z,9alpha,11alpha,13E,15S)-9,11,15-Trihydroxyprosta-5,13-dienoate Formula: C20H34O5
- PGE2: symbol qual_PGE2; KEGG C00584; CHEBI:15551. Original Kegg Entry PGE2 All given names: Prostaglandin E2 (5Z,13E)-(15S)-11alpha,15-Dihydroxy-9-oxoprosta-5,13-dienoate (5Z,13E)-(15S)-11alpha,15-Dihydroxy-9-oxoprost-13-enoate Dinoprostone PGE2 Formula: C20H32O5
- PGD2: symbol qual_PGD2; KEGG C00696; CHEBI:15555. Original Kegg Entry PGD2 All given names: Prostaglandin D2 (5Z,13E)-(15S)-9alpha,15-Dihydroxy-11-oxoprosta-5,13-dienoate (5Z,13E,15S)-9alpha,15-Dihydroxy-11-oxoprosta-5,13-dienoate PGD2 Formula: C20H32O5
- GNRHR: symbol qual_GNRHR; KEGG hsa:2798; GeneID 2798; OMIM:138850; Ensembl ENSG00000109163; UniProt P30968 GNRHR; hgnc HGNC:4421. Original Kegg Entry Description for “GNRHR, GNRHR1, GRHR, LHRHR, LRHR”: gonadotropin-releasing hormone receptor
- PTAFR: symbol qual_PTAFR; KEGG hsa:5724; GeneID 5724; OMIM:173393; Ensembl ENSG00000169403; UniProt P25105 PTAFR; UniProt A8K7N8; hgnc HGNC:9582. Original Kegg Entry Description for “PTAFR, PAFR”: platelet-activating factor receptor
- CNR: symbol qual_CNR; KEGG hsa:1268; KEGG hsa:1269; GeneID 1268; GeneID 1269; OMIM:114610; OMIM:605051; Ensembl ENSG00000118432; Ensembl ENSG00000188822. Original Kegg Entry Description for “CNR1, CANN6, CB-R, CB1, CB1A, CB1K5, CB1R, CNR”: cannabinoid receptor 1 (brain) Description for “CNR2, CB2, CX5”: cannabinoid receptor 2 (macrophage)
- P2RY8: symbol qual_P2RY8; KEGG hsa:10161; KEGG hsa:27334; KEGG hsa:2846; KEGG hsa:2859; KEGG hsa:286530; KEGG hsa:5028; KEGG hsa:5029; KEGG hsa:5030. Original Kegg Entry Description for “LPAR6, ARWH1, LAH3, MGC120358, P2RY5, P2Y5”: lysophosphatidic acid receptor 6 Description for “P2RY10, P2Y10”: purinergic receptor P2Y, G-protein coupled, 10 Description for “LPAR4, GPR23, LPA4, P2RY9, P2Y5-LIKE, P2Y9”: lysophosphatidic acid receptor 4 Description for “GPR35”: G protein-coupled receptor 35 Description for “P2RY8, MGC50878, P2Y8”: purinergic receptor P2Y, G-protein coupled, 8 Description for “P2RY1, P2Y1”: purinergic receptor P2Y, G-protein coupled, 1 Description for “P2RY2, HP2U, MGC20088, MGC40010, P2RU1, P2U, P2U1, P2UR, P2Y2, P2Y2R”: pur
- ADORA: symbol qual_ADORA; KEGG hsa:134; KEGG hsa:135; KEGG hsa:136; KEGG hsa:140; GeneID 134; GeneID 135; GeneID 136; GeneID 140. Original Kegg Entry Description for “ADORA1, RDC7”: adenosine A1 receptor Description for “ADORA2A, ADORA2, RDC8, hA2aR”: adenosine A2a receptor Description for “ADORA2B, ADORA2”: adenosine A2b receptor Description for “ADORA3, A3AR, AD026, bA552M11.5”: adenosine A3 receptor
- TBXA2R: symbol qual_TBXA2R; KEGG hsa:6915; GeneID 6915; OMIM:188070; Ensembl ENSG00000006638; UniProt P21731 TBXA2R; UniProt Q05C92; UniProt Q0VAB0; hgnc HGNC:11608. Original Kegg Entry Description for “TBXA2R, BDPLT13, TXA2-R”: thromboxane A2 receptor
- PTGIR: symbol qual_PTGIR; KEGG hsa:5739; GeneID 5739; OMIM:600022; Ensembl ENSG00000160013; UniProt P43119 PTGIR; hgnc HGNC:9602. Original Kegg Entry Description for “PTGIR, IP, MGC102830, PRIPR”: prostaglandin I2 (prostacyclin) receptor (IP)
- PTGFR: symbol qual_PTGFR; KEGG hsa:5737; GeneID 5737; OMIM:600563; Ensembl ENSG00000122420; UniProt P43088 PTGFR; hgnc HGNC:9600. Original Kegg Entry Description for “PTGFR, FP, MGC120498, MGC46203”: prostaglandin F receptor (FP)
- PTGER: symbol qual_PTGER; KEGG hsa:5731; KEGG hsa:5732; KEGG hsa:5733; KEGG hsa:5734; GeneID 5731; GeneID 5732; GeneID 5733; GeneID 5734. Original Kegg Entry Description for “PTGER1, EP1”: prostaglandin E receptor 1 (subtype EP1), 42kDa Description for “PTGER2, EP2”: prostaglandin E receptor 2 (subtype EP2), 53kDa Description for “PTGER3, EP3, EP3-I, EP3-II, EP3-III, EP3-IV, EP3e, MGC141828, MGC141829, MGC27302, PGE2-R”: prostaglandin E receptor 3 (subtype EP3) Description for “PTGER4, EP4, EP4R, MGC126583”: prostaglandin E receptor 4 (subtype EP4)
- PTGDR: symbol qual_PTGDR; KEGG hsa:5729; GeneID 5729; OMIM:604687; Ensembl ENSG00000168229; UniProt Q13258 PTGDR; hgnc HGNC:9591. Original Kegg Entry Description for “PTGDR, AS1, ASRT1, DP, DP1, MGC49004, PTGDR1”: prostaglandin D2 receptor (DP)
- TSHR: symbol qual_TSHR; KEGG hsa:7253; GeneID 7253; OMIM:603372; Ensembl ENSG00000165409; UniProt P16473 TSHR; UniProt F5GYU5 TSHR; UniProt A0PJU7 TSHR; UniProt G3V2A9 TSHR. Original Kegg Entry Description for “TSHR, CHNG1, LGR3, MGC75129, hTSHR-I”: thyroid stimulating hormone receptor
- LHCGR: symbol qual_LHCGR; KEGG hsa:3973; GeneID 3973; OMIM:152790; Ensembl ENSG00000138039; UniProt P22888 LHCGR; hgnc HGNC:6585. Original Kegg Entry Description for “LHCGR, FLJ41504, HHG, LCGR, LGR2, LH/CG-R, LH/CGR, LHR, LHRHR, LSH-R, ULG5”: luteinizing hormone/choriogonadotropin receptor
- FSHR: symbol qual_FSHR; KEGG hsa:2492; GeneID 2492; OMIM:136435; Ensembl ENSG00000170820; UniProt P23945 FSHR; UniProt Q05AH0 FSHR; hgnc HGNC:3969. Original Kegg Entry Description for “FSHR, FSHRO, LGR1, MGC141667, MGC141668, ODG1”: follicle stimulating hormone receptor
- NMUR: symbol qual_NMUR; KEGG hsa:10316; KEGG hsa:56923; GeneID 10316; GeneID 56923; OMIM:604153; OMIM:605108; Ensembl ENSG00000171596; Ensembl ENSG00000132911. Original Kegg Entry Description for “NMUR1, (FM-3), FM-3, FM3, GPC-R, GPR66, NMU1R”: neuromedin U receptor 1 Description for “NMUR2, FM-4, FM4, NMU-R2, NMU2R, TGR-1, TGR1”: neuromedin U receptor 2
- UTS2R: symbol qual_UTS2R; KEGG hsa:2837; GeneID 2837; OMIM:600896; Ensembl ENSG00000181408; UniProt Q9UKP6 UTS2R; hgnc HGNC:4468. Original Kegg Entry Description for “UTS2R, GPR14, UR-2-R, UTR, UTR2”: urotensin 2 receptor
- NPFFR: symbol qual_NPFFR; KEGG hsa:10886; KEGG hsa:64106; GeneID 10886; GeneID 64106; OMIM:607449; OMIM:607448; Ensembl ENSG00000056291; Ensembl ENSG00000148734. Original Kegg Entry Description for “NPFFR2, GPR74, HLWAR77, NPFF2, NPGPR”: neuropeptide FF receptor 2 Description for “NPFFR1, FLJ10751, GPR147, NPFF1, NPFF1R1, OT7T022”: neuropeptide FF receptor 1
- HCRTR: symbol qual_HCRTR; KEGG hsa:3061; KEGG hsa:3062; GeneID 3061; GeneID 3062; OMIM:602392; OMIM:602393; Ensembl ENSG00000121764; Ensembl ENSG00000137252. Original Kegg Entry Description for “HCRTR1, OX1R”: hypocretin (orexin) receptor 1 Description for “HCRTR2, OX2R”: hypocretin (orexin) receptor 2
- F2RL2: symbol qual_F2RL2; KEGG hsa:2149; KEGG hsa:2150; KEGG hsa:2151; KEGG hsa:56288; KEGG hsa:9002; GeneID 2149; GeneID 2150; GeneID 2151. Original Kegg Entry Description for “F2R, CF2R, HTR, PAR-1, PAR1, TR”: coagulation factor II (thrombin) receptor Description for “F2RL1, GPR11, PAR2”: coagulation factor II (thrombin) receptor-like 1 Description for “F2RL2, PAR3”: coagulation factor II (thrombin) receptor-like 2 Description for “PARD3, ASIP, Baz, Bazooka, FLJ21015, PAR3, PAR3alpha, PARD3A, SE2-5L16, SE2-5LT1, SE2-5T2”: par-3 partitioning defective 3 homolog (C. elegans) Description for “F2RL3, PAR4”: coagulation factor II (thrombin) receptor-like 3
- GALR: symbol qual_GALR; KEGG hsa:2587; KEGG hsa:8484; KEGG hsa:8811; GeneID 2587; GeneID 8484; GeneID 8811; OMIM:600377; OMIM:603692. Original Kegg Entry Description for “GALR1, GALNR, GALNR1”: galanin receptor 1 Description for “GALR3”: galanin receptor 3 Description for “GALR2, GALNR2, MGC125983, MGC125984”: galanin receptor 2
- OXTR: symbol qual_OXTR; KEGG hsa:5021; GeneID 5021; OMIM:167055; Ensembl ENSG00000180914; UniProt P30559 OXTR; UniProt B2R9L7; hgnc HGNC:8529. Original Kegg Entry Description for “OXTR, OT-R”: oxytocin receptor
- AVPR: symbol qual_AVPR; KEGG hsa:552; KEGG hsa:553; KEGG hsa:554; GeneID 552; GeneID 553; GeneID 554; OMIM:600821; OMIM:600264. Original Kegg Entry Description for “AVPR1A, AVPR1”: arginine vasopressin receptor 1A Description for “AVPR1B, AVPR3”: arginine vasopressin receptor 1B Description for “AVPR2, ADHR, DI1, DIR, DIR3, MGC126533, MGC138386, NDI, V2R”: arginine vasopressin receptor 2
- TACR1: symbol qual_TACR1; KEGG hsa:6869; GeneID 6869; OMIM:162323; Ensembl ENSG00000115353; UniProt P25103 TACR1; hgnc HGNC:11526. Original Kegg Entry Description for “TACR1, NK1R, NKIR, SPR, TAC1R”: tachykinin receptor 1
- SSTR: symbol qual_SSTR; KEGG hsa:6751; KEGG hsa:6752; KEGG hsa:6753; KEGG hsa:6754; KEGG hsa:6755; GeneID 6751; GeneID 6752; GeneID 6753. Original Kegg Entry Description for “SSTR1, SRIF-2”: somatostatin receptor 1 Description for “SSTR2”: somatostatin receptor 2 Description for “SSTR3”: somatostatin receptor 3 Description for “SSTR4”: somatostatin receptor 4 Description for “SSTR5, SS-5-R”: somatostatin receptor 5
- OPR: symbol qual_OPR; KEGG hsa:4985; KEGG hsa:4986; KEGG hsa:4987; KEGG hsa:4988; GeneID 4985; GeneID 4986; GeneID 4987; GeneID 4988. Original Kegg Entry Description for “OPRD1, OPRD”: opioid receptor, delta 1 Description for “OPRK1, KOR, OPRK”: opioid receptor, kappa 1 Description for “OPRL1, KOR-3, MGC34578, NOCIR, OOR, ORL1”: opiate receptor-like 1 Description for “OPRM1, KIAA0403, LMOR, MOR, MOR1, OPRM”: opioid receptor, mu 1
- NTSR: symbol qual_NTSR; KEGG hsa:23620; KEGG hsa:4923; GeneID 23620; GeneID 4923; OMIM:605538; OMIM:162651; Ensembl ENSG00000169006; Ensembl ENSG00000101188. Original Kegg Entry Description for “NTSR2, NTR2”: neurotensin receptor 2 Description for “NTSR1, NTR”: neurotensin receptor 1 (high affinity)
- GPR83: symbol qual_GPR83; KEGG hsa:10888; KEGG hsa:4886; KEGG hsa:4887; KEGG hsa:4889; KEGG hsa:5540; GeneID 10888; GeneID 4886; GeneID 4887. Original Kegg Entry Description for “GPR83, GIR, GPR72”: G protein-coupled receptor 83 Description for “NPY1R, NPY1-R, NPYR”: neuropeptide Y receptor Y1 Description for “NPY2R”: neuropeptide Y receptor Y2 Description for “NPY5R, NPYR5”: neuropeptide Y receptor Y5 Description for “PPYR1, MGC116897, NPY4-R, NPY4R, PP1, Y4”: pancreatic polypeptide receptor 1
- MC1R: symbol qual_MC1R; KEGG hsa:4157; KEGG hsa:4159; KEGG hsa:4160; KEGG hsa:4161; GeneID 4157; GeneID 4159; GeneID 4160; GeneID 4161. Original Kegg Entry Description for “MC1R, CMM5, MGC14337, MSH-R, SHEP2”: melanocortin 1 receptor (alpha melanocyte stimulating hormone receptor) Description for “MC3R, BMIQ9, MC3, MC3-R, OB20, OQTL”: melanocortin 3 receptor Description for “MC4R, MGC126851, MGC138197”: melanocortin 4 receptor Description for “MC5R, MC2”: melanocortin 5 receptor
- GHSR: symbol qual_GHSR; KEGG hsa:2693; GeneID 2693; OMIM:601898; Ensembl ENSG00000121853; UniProt Q92847 GHSR; hgnc HGNC:4267. Original Kegg Entry Description for “GHSR”: growth hormone secretagogue receptor
- EDNR: symbol qual_EDNR; KEGG hsa:1909; KEGG hsa:1910; GeneID 1909; GeneID 1910; OMIM:131243; OMIM:131244; Ensembl ENSG00000151617; Ensembl ENSG00000136160. Original Kegg Entry Description for “EDNRA, ETA, ETAR, ETRA”: endothelin receptor type A Description for “EDNRB, ABCDS, ET-B, ET-BR, ETB, ETBR, ETRB, HSCR, HSCR2, WS4A”: endothelin receptor type B
- CCK: symbol qual_CCK; KEGG hsa:886; KEGG hsa:887; GeneID 886; GeneID 887; OMIM:118444; OMIM:118445; Ensembl ENSG00000163394; Ensembl ENSG00000110148. Original Kegg Entry Description for “CCKAR, CCK-A, CCK1-R, CCKRA”: cholecystokinin A receptor Description for “CCKBR, CCK-B, CCK2R, GASR”: cholecystokinin B receptor
- APLNR: symbol qual_APLNR; KEGG hsa:187; GeneID 187; OMIM:600052; UniProt P35414 APLNR; UniProt B2RDH3; UniProt B3KQN4; hgnc HGNC:339. Original Kegg Entry Description for “APLNR, AGTRL1, APJ, APJR, FLJ90771, FLJ96609, HG11, MGC45246”: apelin receptor
- FPR: symbol qual_FPR; KEGG hsa:2357; KEGG hsa:2358; KEGG hsa:2359; GeneID 2357; GeneID 2358; GeneID 2359; OMIM:136537; OMIM:136538. Original Kegg Entry Description for “FPR1, FMLP, FPR”: formyl peptide receptor 1 Description for “FPR2, ALXR, FMLP-R-II, FMLPX, FPR2A, FPRH1, FPRH2, FPRL1, HM63, LXA4R”: formyl peptide receptor 2 Description for “FPR3, FML2_HUMAN, FMLPY, FPRH1, FPRH2, FPRL2, RMLP-R-I”: formyl peptide receptor 3
- C5AR1: symbol qual_C5AR1; KEGG hsa:728; GeneID 728; OMIM:113995; Ensembl ENSG00000197405; UniProt P21730 C5AR1; hgnc HGNC:1338. Original Kegg Entry Description for “C5AR1, C5A, C5AR, C5R1, CD88”: complement component 5a receptor 1
- C3AR1: symbol qual_C3AR1; KEGG hsa:719; GeneID 719; OMIM:605246; Ensembl ENSG00000171860; UniProt Q16581 C3AR1; UniProt A8K2H7; hgnc HGNC:1319. Original Kegg Entry Description for “C3AR1, AZ3B, C3AR, HNFAG09”: complement component 3a receptor 1
- BDKRB: symbol qual_BDKRB; KEGG hsa:623; KEGG hsa:624; GeneID 623; GeneID 624; OMIM:600337; OMIM:113503; Ensembl ENSG00000100739; Ensembl ENSG00000168398. Original Kegg Entry Description for “BDKRB1, B1BKR, B1R, BKB1R, BKR1, BRADYB1”: bradykinin receptor B1 Description for “BDKRB2, B2R, BK-2, BK2, BKR2, BRB2, DKFZp686O088”: bradykinin receptor B2
- GRPR: symbol qual_GRPR; KEGG hsa:2925; KEGG hsa:4829; KEGG hsa:680; GeneID 2925; GeneID 4829; GeneID 680; OMIM:305670; OMIM:162341. Original Kegg Entry Description for “GRPR”: gastrin-releasing peptide receptor Description for “NMBR”: neuromedin B receptor Description for “BRS3”: bombesin-like receptor 3
- AGTR: symbol qual_AGTR; KEGG hsa:185; KEGG hsa:186; GeneID 185; GeneID 186; OMIM:106165; OMIM:300034; Ensembl ENSG00000144891; Ensembl ENSG00000180772. Original Kegg Entry Description for “AGTR1, AG2S, AGTR1A, AGTR1B, AT1, AT1B, AT1R, AT2R1, AT2R1A, AT2R1B, HAT1R”: angiotensin II receptor, type 1 Description for “AGTR2, AT2, ATGR2, MRX88”: angiotensin II receptor, type 2
- TAAR: symbol qual_TAAR; KEGG hsa:134860; KEGG hsa:134864; KEGG hsa:319100; KEGG hsa:83551; KEGG hsa:9038; KEGG hsa:9287; GeneID 134860; GeneID 134864. Original Kegg Entry Description for “TAAR9, TA3, TAR3, TAR9, TRAR3”: trace amine associated receptor 9 (gene/pseudogene) Description for “TAAR1, MGC126874, MGC138399, RP11-295F4.9, TA1, TAR1, TRAR1”: trace amine associated receptor 1 Description for “TAAR6, RP11-295F4.3, TA4, TAR4, TAR6, TRAR4”: trace amine associated receptor 6 Description for “TAAR8, GPR102, TA5, TAR5, TRAR5, TaR-5, TaR-8”: trace amine associated receptor 8 Description for “TAAR5, MGC138414, MGC138416, PNR, RP11-295F4.5”: trace amine associated receptor 5 Description for “TAAR2, GPR58”: trace amine associated receptor 2
- HTR: symbol qual_HTR; KEGG hsa:3350; KEGG hsa:3351; KEGG hsa:3352; KEGG hsa:3354; KEGG hsa:3355; KEGG hsa:3356; KEGG hsa:3357; KEGG hsa:3358. Original Kegg Entry Description for “HTR1A, 5-HT1A, 5HT1a, ADRB2RL1, ADRBRL1”: 5-hydroxytryptamine (serotonin) receptor 1A Description for “HTR1B, 5-HT1B, 5-HT1DB, HTR1D2, HTR1DB, S12”: 5-hydroxytryptamine (serotonin) receptor 1B Description for “HTR1D, 5-HT1D, HT1DA, HTR1DA, HTRL, RDC4”: 5-hydroxytryptamine (serotonin) receptor 1D Description for “HTR1E, 5-HT1E”: 5-hydroxytryptamine (serotonin) receptor 1E Description for “HTR1F, 5-HT-1F, 5-HT1F, 5HT6, HTR1EL, MR77”: 5-hydroxytryptamine (serotonin) receptor 1F Description for “HTR2A, 5-HT2A, HTR2”: 5-hydroxytryptamine (serotonin) receptor 2A
- HRH: symbol qual_HRH; KEGG hsa:11255; KEGG hsa:3269; KEGG hsa:3274; KEGG hsa:59340; GeneID 11255; GeneID 3269; GeneID 3274; GeneID 59340. Original Kegg Entry Description for “HRH3, GPCR97, HH3R”: histamine receptor H3 Description for “HRH1, H1-R, hisH1”: histamine receptor H1 Description for “HRH2, H2R”: histamine receptor H2 Description for “HRH4, AXOR35, BG26, GPCR105, GPRv53, H4, H4R, HH4R, MGC133027”: histamine receptor H4
- DRD: symbol qual_DRD; KEGG hsa:1812; KEGG hsa:1813; KEGG hsa:1814; KEGG hsa:1815; KEGG hsa:1816; GeneID 1812; GeneID 1813; GeneID 1814. Original Kegg Entry Description for “DRD1, DADR, DRD1A”: dopamine receptor D1 Description for “DRD2, D2DR, D2R”: dopamine receptor D2 Description for “DRD3, D3DR, ETM1, FET1, MGC149204, MGC149205”: dopamine receptor D3 Description for “DRD4, D4DR”: dopamine receptor D4 Description for “DRD5, DBDR, DRD1B, DRD1L2, MGC10601”: dopamine receptor D5
- ADR: symbol qual_ADR; KEGG hsa:146; KEGG hsa:147; KEGG hsa:148; KEGG hsa:150; KEGG hsa:151; KEGG hsa:152; KEGG hsa:153; KEGG hsa:154. Original Kegg Entry Description for “ADRA1D, ADRA1, ADRA1A, ADRA1R, ALPHA1, DAR, dJ779E11.2”: adrenergic, alpha-1D-, receptor Description for “ADRA1B, ADRA1, ALPHA1BAR”: adrenergic, alpha-1B-, receptor Description for “ADRA1A, ADRA1C, ADRA1L1, ALPHA1AAR”: adrenergic, alpha-1A-, receptor Description for “ADRA2A, ADRA2, ADRA2R, ADRAR, ALPHA2AAR, ZNF32”: adrenergic, alpha-2A-, receptor Description for “ADRA2B, ADRA2L1, ADRA2RL1, ADRARL1, ALPHA2BAR”: adrenergic, alpha-2B-, receptor Description for “ADRA2C, ADRA2L2, ADRA2RL2, ADRARL2, ALPHA2CAR”: adrenergic, alpha-2C-, receptor Description for “ADR
- LXA4: symbol qual_LXA4; KEGG C06314; CHEBI:6498. Original Kegg Entry (7E,9E,11Z,13E)-(5S,6R,15S)-5,6,15-Trihydroxyicosa-7,9,11,13-tetraenoic acid All given names: Lipoxin A4 LXA4 5S,6R,15S-Trihydroxy-7E,9E,11Z,13E-eicosatetraenoic acid (7E,9E,11Z,13E)-(5S,6R,15S)-5,6,15-Trihydroxyicosa-7,9,11,13-tetraenoic acid Formula: C20H32O5
- C5a anaphylatoxin: symbol qual_C5a_anaphylatoxin; KEGG C16510. Original Kegg Entry C5a anaphylatoxin
- C3a anaphylatoxin: symbol qual_C3a_anaphylatoxin; KEGG C02002. Original Kegg Entry C3a anaphylatoxin
- Bradykinin: symbol qual_Bradykinin; KEGG C00306. Original Kegg Entry Bradykinin Formula: C50H73N15O11
- Angiotonin: symbol qual_Angiotonin; KEGG C02135; KEGG C15848; CHEBI:2719. Original Kegg Entry Hypertensin All given names: Angiotensin II Angiotensin Angiotonin Hypertensin Formula: C50H71N13O12 Angiotensin III
- Tyramine: symbol qual_Tyramine; KEGG C00483; KEGG C00398; KEGG C04227; CHEBI:15760; CHEBI:16765; CHEBI:17134. Original Kegg Entry 2-(p-Hydroxyphenyl)ethylamine All given names: Tyramine 2-(p-Hydroxyphenyl)ethylamine Formula: C8H11NO 3-(2-Aminoethyl)indole All given names: Tryptamine 3-(2-Aminoethyl)indole Formula: C10H12N2 p-Hydroxyphenylethanolamine All given names: 1-(4-Hydroxyphenyl)-2-aminoethanol Octopamine p-Hydroxyphenylethanolamine Formula: C8H11NO2
- Histamine: symbol qual_Histamine; KEGG C00388; CHEBI:18295. Original Kegg Entry 2-(4-Imidazolyl)ethylamine All given names: 1H-Imidazole-4-ethanamine Histamine 2-(4-Imidazolyl)ethylamine Formula: C5H9N3
- Dopamine: symbol qual_Dopamine; KEGG C03758; CHEBI:18243. Original Kegg Entry 2-(3,4-Dihydroxyphenyl)ethylamine All given names: Dopamine 4-(2-Aminoethyl)-1,2-benzenediol 4-(2-Aminoethyl)benzene-1,2-diol 3,4-Dihydroxyphenethylamine 2-(3,4-Dihydroxyphenyl)ethylamine Formula: C8H11NO2
- Arterenol: symbol qual_Arterenol; KEGG C00788; KEGG C00547; CHEBI:28918; CHEBI:18357. Original Kegg Entry 4-[(1R)-1-Hydroxy-2-(methylamino)ethyl]-1,2-benzenediol All given names: L-Adrenaline (R)-(-)-Adrenaline (R)-(-)-Epinephrine (R)-(-)-Epirenamine (R)-(-)-Adnephrine 4-[(1R)-1-Hydroxy-2-(methylamino)ethyl]-1,2-benzenediol Formula: C9H13NO3 4-[(1R)-2-Amino-1-hydroxyethyl]-1,2-benzenediol All given names: L-Noradrenaline Noradrenaline Norepinephrine Arterenol 4-[(1R)-2-Amino-1-hydroxyethyl]-1,2-benzenediol Formula: C8H11NO3
- Acetylcholine: symbol qual_Acetylcholine; KEGG C01996; CHEBI:15355. Original Kegg Entry O-Acetylcholine All given names: Acetylcholine O-Acetylcholine Formula: C7H16NO2
- CHRM: symbol qual_CHRM; KEGG hsa:1128; KEGG hsa:1129; KEGG hsa:1131; KEGG hsa:1132; KEGG hsa:1133; GeneID 1128; GeneID 1129; GeneID 1131. Original Kegg Entry Description for “CHRM1, HM1, M1, M1R, MGC30125”: cholinergic receptor, muscarinic 1 Description for “CHRM2, FLJ43243, HM2, MGC120006, MGC120007”: cholinergic receptor, muscarinic 2 Description for “CHRM3, HM3”: cholinergic receptor, muscarinic 3 Description for “CHRM4, HM4, M4R”: cholinergic receptor, muscarinic 4 Description for “CHRM5, HM5, MGC41838”: cholinergic receptor, muscarinic 5
- CHRN: symbol qual_CHRN; KEGG hsa:1134; KEGG hsa:1135; KEGG hsa:1136; KEGG hsa:1137; KEGG hsa:1138; KEGG hsa:1139; KEGG hsa:1140; KEGG hsa:1141. Original Kegg Entry Description for “CHRNA1, ACHRA, ACHRD, CHRNA, CMS2A, FCCMS, SCCMS”: cholinergic receptor, nicotinic, alpha 1 (muscle) Description for “CHRNA2”: cholinergic receptor, nicotinic, alpha 2 (neuronal) Description for “CHRNA3, LNCR2, MGC104879, NACHRA3, PAOD2”: cholinergic receptor, nicotinic, alpha 3 Description for “CHRNA4, BFNC, EBN, EBN1, FLJ95812, NACHR, NACHRA4, NACRA4”: cholinergic receptor, nicotinic, alpha 4 Description for “CHRNA5, LNCR2”: cholinergic receptor, nicotinic, alpha 5 Description for “CHRNA7, CHRNA7-2, NACHRA7”: cholinergic receptor, nicotinic, alpha 7 Descr

Logical rules
- CHRM: 
   inputs: Acetylcholine (activates)
- ADR: 
   inputs: Arterenol (activates)
- DRD: 
   inputs: Dopamine (activates)
- HRH: 
   inputs: Histamine (activates)
- HTR: 
   inputs: Serotonin (activates)
- TAAR: 
   inputs: Tyramine (activates)
- AGTR: 
   inputs: Angiotonin (activates)
- APLNR: 
   inputs: Apelin-36 (activates)
- GRPR: 
   inputs: GRP (activates)
- BDKRB: 
   inputs: Bradykinin (activates)
- C3AR1: 
   inputs: C5a anaphylatoxin (activates)
- C5AR1: 
   inputs: C3a anaphylatoxin (activates)
- FPR: 
   inputs: LXA4 (activates)
- CCK: 
   inputs: CCK-8 (activates)
- EDNR: 
   inputs: Endothelin-1 (activates)
- GALR: 
   inputs: Galanin (activates)
- GHSR: 
   inputs: Ghrelin (activates)
- KISS1R: 
   inputs: Metastin (activates)
- MC1R: 
   inputs: ACTH (qual_ACTH_1) (activates)
- MC2R: 
   inputs: ACTH (qual_ACTH) (activates)
- MLNR: 
   inputs: Motilin (activates)
- NMUR: 
   inputs: NMU (activates)
- NPFFR: 
   inputs: Neuropeptide FF (activates)
- GPR83: 
   inputs: Peptide YY (activates)
- NPBWR: 
   inputs: Neuropeptide W-30 (activates)
- NTSR: 
   inputs: Neurotensin (activates)
- OPR: 
   inputs: Morphine (activates)
- HCRTR: 
   inputs: Orexin A (activates)
- OXTR: 
   inputs: OT (activates)
- SSTR: 
   inputs: Somatostatin-2 (activates)
- TACR2: 
   inputs: Substance K (activates)
- TACR3: 
   inputs: Neurokinin B (activates)
- UTS2R: 
   inputs: Urotensin II (activates)
- AVPR: 
   inputs: AVP (activates)
- F2RL2: 
   inputs: GZMA (activates)
- PRLHR: 
   inputs: Prolactin-releasing peptide-31 (activates)
- MCHR: 
   inputs: MCH (activates)
- FSHR: 
   inputs: CGA (qual_CGA_2) (activates)
- LHCGR: 
   inputs: CGA (qual_CGA_1) (activates)
- TSHR: 
   inputs: CGA (qual_CGA) (activates)
- PTGDR: 
   inputs: PGD2 (activates)
- PTGER: 
   inputs: PGE2 (activates)
- PTGFR: 
   inputs: PGF2a (activates)
- PTGIR: 
   inputs: PGI2 (activates)
- TBXA2R: 
   inputs: TXA2 (activates)
- ADORA: 
   inputs: Adenosine (activates)
- P2RY8: 
   inputs: ATP (activates)
- CNR: 
   inputs: AEA (qual_AEA_1) (activates)
- GNRHR: 
   inputs: GnRH-I (activates)
- TRHR: 
   inputs: TRH (activates)
- MTNR1B: 
   inputs: Melatonin (activates)
- S1PR: 
   inputs: Sphingosine 1-phosphate (activates)
- LTB4R: 
   inputs: LTB4 (activates)
- MAS1: 
   inputs: Angiotensin (1-7) (activates)
- RXFP: 
   inputs: Relaxin-1 (activates)
- CYSLTR: 
   inputs: LTC4 (activates)
- CALCR: 
   inputs: Amylin (activates)
- CRHR: 
   inputs: CRH (activates)
- GIPR: 
   inputs: GIP (activates)
- GCGR: 
   inputs: Glucagon (activates)
- GLP: 
   inputs: GLP-1 (activates)
- GHRHR: 
   inputs: GHRH(1-29) (activates)
- PTH (qual_PTH_1): 
   inputs: PTH (qual_PTH) (activates)
- ADCYAP1R1: 
   inputs: PACAP-38 (activates)
- SCTR: 
   inputs: Vitrum (activates)
- VIPR: 
   inputs: VIP (activates)
- GRM: 
   inputs: L-Asp (qual_LAsp_1) (activates)
- GPR156: 
   inputs: GABA (activates)
- GRIN: 
   inputs: NAAG (activates)
- GABR: 
   inputs: GABA (activates)
- P2RX: 
   inputs: ATP (activates)
- GRI: 
   inputs: Glutamate (activates)
- GRI: 
   inputs: L-Asp (qual_LAsp) (activates)
- GRI: 
   inputs: L-Cysteate (activates)
- GLR: 
   inputs: Gly (activates)
- GLR: 
   inputs: beta-Alanine (activates)
- GLR: 
   inputs: Taurine (activates)
- TRPV1: 
   inputs: Arachidonoyl dopamine (activates)
- TRPV1: 
   inputs: N-Oleoyl dopamine (activates)
- TRPV1: 
   inputs: AEA (qual_AEA) (activates)
- TSPO: 
   inputs: Porphyrin (activates)
- NR3C1: 
   inputs: Cortisol (activates)
- GHR: 
   inputs: GH2 (activates)
- THR: 
   inputs: T3 (activates)
- LEPR: 
   inputs: LEP (activates)
- PRLR: 
   inputs: PRL (activates)
- TACR1: 
   inputs: Substance P (activates)
- CHRN: 
   inputs: Acetylcholine (activates)